Caption: Model for PA transport and polymerization. PA regulatory transcription factors (TT factors) activate PA biosynthesis structural genes (TTs) in the nuclei of seed coat endothelial cells under appropriate conditions. PA pathway proteins are translocated to the cytosolic side of the ER for synthesis of epicatechin (white circles) and anthocyanins (red circles). These flavonoids can be compartmentalized in different ways. Epicatechin and anthocyanins are readily glycosylated, and the conjugates are transported into the vacuole by MATE (TT12) transporters. They could also be loaded into the ER membrane system or derived membrane vesicles, which are transported to the central vacuole through prevacuole compartment (PVC)-dependent vesicle trafficking, or else they could be bound to the TT19 GST, which facilitates their transport into the ER, vacuole, or other compartments. The acidic vacuolar conditions may facilitate nonenzymatic condensation of PA units, or the units may undergo enzymatic condensation catalyzed by TT10, with E3′G as a possible extension unit, or by yet unidentified proteins (red cylinders). After synthesis on the ER and modification by glycosylation in the Golgi, TT10 could be sorted and targeted within membrane vesicles that also contain epicatechin and other PA biosynthetic units. TT10 may also catalyze the condensation of PA units into oligomers (such as procyanidin B1 and B2) in the vesicles, which are transported to the vacuole, where PA chain elongation could be further catalyzed by TT10 using epicatechin glucoside and PA oligomers as substrates. PAs can also be transported through membrane vesicles or other mechanisms to the apoplastic space, where they are subjected to oxidative polymerization and further cross-linked with other cell wall components, catalyzed by apoplastic TT10-like polyphenol oxidases. Blue hexagons represent glycosylated moieties (epicatechin, membrane sterols, and TT10 protein).
Paper: The Mysteries of Proanthocyanidin Transport and Polymerization. Jian Zhao, et al. Plant Physiol. 2010 Jun;153(2):437-443. PMC2879784, F2
Pathway figure: Model for PA transport and polymerization
